Possible Homo sapiens genes, matched automatically to the figure's text: PARG, SLFN11, ATR

Caption: Partial mechanisms of PARP inhibitor resistance in cancer. (A) PARG deletion leads to PARPI resistance. (B) Loss of SLFN11 enhances DSB repair capacity, ultimately leading to PARPi resistance. (C) The ATR/CHK/WEE1 signaling pathway arrests the cell cycle to reduce replication stress and promote DSB repair. (D) HR-deficient cells rely on MMEJ for DSB repair, which is mediated by POLθ. Inhibition of POLθ in HR-deficient cells results in cell death.
Paper: PARP inhibitor resistance in breast and gynecological cancer: Resistance mechanisms and combination therapy strategies. Nannan Wang, et al. Front Pharmacol. 2022;13:967633. PMC9455597, F3
Pathway figure: PARP inhibitor resistance in breast and gynecological cancer: Resistance mechanisms and combination therapy strategies
